Synthetic pathway to obtain compounds 4 and 5
PMC7865355
